Ligand: P505-15
Type: synthetic organic

Targets:
- FGR proto-oncogene, Src family tyrosine kinase [FGR] (inhibitor, inhibition; pIC50 7.1; human; PMID 22040680)
- mitogen-activated protein kinase kinase kinase 9 [MAP3K9] (inhibitor, inhibition; pIC50 7.1; human; PMID 22040680)
- spleen associated tyrosine kinase [SYK] (inhibitor, inhibition, selective; pIC50 9.0; human; PMID 22040680)